Lipid synthesis in Y
De novo Biosynthesis of Odd-Chain Fatty Acids in Yarrowia lipolytica Enabled by Modular Pathway Engineering. Young-kyoung Park, et al. Front Bioeng Biotechnol. 2019;7:484. PMC6987463, F1

Lipid synthesis in Y. lipolytica. (A) Synthesis of even-chain fatty acids (FAs) from glucose. (B) Synthesis of odd-chain FAs from propionate. First, there is elongation of fatty acyl-CoA by fatty acid synthase (FAS). Second, the resulting even- or odd-chain fatty acyl-CoA is transformed into lysophosphatidic acid (LPA), phosphatidic acid (PA), and diacylglycerol (DAG), in that order, before finally forming triacylglycerol (TAG).
